# fatty acid amide hydrolase
KEGG ortholog K15528
Symbol: FAAH
EC: 3.5.1.99

Pathways:
Axon regeneration (map04361)
Retrograde endocannabinoid signaling (map04723)

Functional classification:
Enzymes > 3. Hydrolases > 3.5  Acting on carbon-nitrogen bonds, other than peptide bonds > 3.5.1  In linear amides > 3.5.1.99  fatty acid amide hydrolase

Genes in model organisms:
Homo sapiens (human): FAAH
Mus musculus (house mouse): Faah
Caenorhabditis elegans (nematode): faah-1, faah-2, faah-6, faah-4
Rattus norvegicus (rat): Faah
Danio rerio (zebrafish): faah

Cross-references:
GO: 0017064

References:
Giang DK and Cravatt BF. Molecular characterization of human and mouse fatty acid amide hydrolases. Proc Natl Acad Sci U S A 94:2238-42 (1997) PMID:9122178
